LINC01503 (Homo sapiens): relations recorded in Comparative Toxicogenomics Database
Gene-to-gene relations here were derived automatically, often by joining two papers through a shared chemical. They need not mean that one gene acts on the other.

LINC01503 has its expression controlled by NOG [PMID 27188386].
LINC01503 is affected by Aflatoxin B2 alpha [PMID 30157460]; aflatoxin B1 [PMID 30157460]; cadmium dichloride [PMID 26472689]; dorsomorphin [PMID 27188386]; doxorubicin [PMID 29803840]; entinostat [PMID 27188386]; methylarsonous acid [PMID 23487506]; sodium arsenite [PMID 34032870]; valproic acid [PMID 29154799]; vorinostat [PMID 27188386].